# Medium-chain 3-oxoacyl-[acyl-carrier protein]
KEGG compound C22064

Properties:
* Formula: C3H2O2SR2

Reactions:
* Medium-chain 3-oxoacyl-[acyl-carrier protein] + Glycerone phosphate <=> 2-Oxo-3-(phosphooxy)propyl 3-oxoalkanoate + Acyl-carrier protein (R12289, EC 2.3.1.277)

Comment:
* Generic compound in reaction hierarchy
* S-R = acyl-carrier protein

Cross-references:
* PubChem: 384585124
